5-Methoxytryptamine
Homo sapiens, Comparative Toxicogenomics Database, MeSH D008735

Interactions in context:
- CYP2D6 protein binds to and results in decreased methylation of 5-Methoxytryptamine (PMID 12777961)
- [5-Methoxytryptamine binds to and results in increased activity of HTR7 protein] which results in increased abundance of Cyclic AMP (PMID 14578406)

Effects on cell and tissue processes:
- 5-Methoxytryptamine results in decreased cell population proliferation, in Melanocytes, Cells, Cultured (PMID 12767050)
